Eucalyptol
Mus musculus, Comparative Toxicogenomics Database, MeSH D000077591

Interactions in context:
- Eucalyptol inhibits the reaction [Glucose results in decreased expression of ACTR2 protein] (PMID 31483951)
- Eucalyptol inhibits the reaction [Glucose results in increased expression of CDC42 protein] (PMID 31483951)
- Eucalyptol inhibits the reaction [LEP gene mutant form results in increased expression of CDC42 protein] (PMID 31483951)
- Eucalyptol inhibits the reaction [Glucose results in decreased expression of CTTN protein] (PMID 31483951)
- Eucalyptol inhibits the reaction [LEP gene mutant form results in decreased expression of CTTN protein] (PMID 31483951)
- Eucalyptol inhibits the reaction [Glucose results in decreased expression of EZR protein] (PMID 31483951)
- Eucalyptol inhibits the reaction [LEP gene mutant form results in decreased expression of EZR protein] (PMID 31483951)
- Eucalyptol inhibits the reaction [Glucose results in increased expression of GSK3B protein] (PMID 31483951)
- RHOA protein inhibits the reaction [Eucalyptol inhibits the reaction [Glucose results in increased expression of GSK3B protein]] (PMID 31483951)
- Eucalyptol inhibits the reaction [LEP gene mutant form results in decreased expression of PTK2 protein] (PMID 31483951)
- Eucalyptol inhibits the reaction [LEP gene mutant form results in decreased expression of PXN protein] (PMID 31483951)
- Eucalyptol inhibits the reaction [LEP gene mutant form results in decreased expression of SRC protein] (PMID 31483951)
- Eucalyptol inhibits the reaction [LEP gene mutant form results in decreased expression of SYNPO protein] (PMID 31483951)
- Eucalyptol inhibits the reaction [LEP gene mutant form results in decreased expression of TLN1 protein] (PMID 31483951)
- Eucalyptol inhibits the reaction [LEP gene mutant form results in decreased expression of VCL protein] (PMID 31483951)
- Eucalyptol inhibits the reaction [LEP gene mutant form results in increased abundance of Blood Glucose] (PMID 31483951)
- Eucalyptol inhibits the reaction [LEP gene mutant form results in increased expression of PXN protein modified form] (PMID 31483951)
- Eucalyptol inhibits the reaction [LEP gene mutant form results in increased expression of RAC1 protein] (PMID 31483951)
- Eucalyptol inhibits the reaction [LEP gene mutant form results in increased expression of RHOA protein] (PMID 31483951)
- Eucalyptol inhibits the reaction [LEP gene mutant form results in increased expression of ROCK1 protein] (PMID 31483951)
- Eucalyptol inhibits the reaction [LEP gene mutant form results in increased expression of VCL protein modified form] (PMID 31483951)
- Eucalyptol inhibits the reaction [Glucose results in decreased expression of PTK2 protein] (PMID 31483951)
- Eucalyptol inhibits the reaction [Glucose results in decreased expression of PXN protein] (PMID 31483951)
- Eucalyptol inhibits the reaction [Glucose results in increased expression of PXN protein modified form] (PMID 31483951)
- RHOA protein promotes the reaction [Eucalyptol inhibits the reaction [Glucose results in decreased expression of PXN protein]] (PMID 31483951)
- Eucalyptol inhibits the reaction [Glucose results in increased expression of RAC1 protein] (PMID 31483951)
- Eucalyptol inhibits the reaction [Glucose results in increased expression of RHOA protein] (PMID 31483951)
- RHOA protein promotes the reaction [Eucalyptol inhibits the reaction [Glucose results in decreased expression of VCL protein]] (PMID 31483951)
- Eucalyptol inhibits the reaction [Glucose results in increased expression of ROCK1 protein] (PMID 31483951)
- Eucalyptol inhibits the reaction [Glucose results in decreased expression of SRC protein] (PMID 31483951)
- Eucalyptol inhibits the reaction [Glucose results in decreased expression of TLN1 protein] (PMID 31483951)
- Eucalyptol inhibits the reaction [Glucose results in decreased expression of VCL protein] (PMID 31483951)
- Eucalyptol inhibits the reaction [Glucose results in increased expression of VCL protein modified form] (PMID 31483951)

Effects on cell and tissue processes:
- Eucalyptol inhibits the reaction [Glucose results in increased negative regulation of cell-matrix adhesion], in Podocytes, Cells, Cultured (PMID 31483951)
- Eucalyptol inhibits the reaction [Physostigmine results in increased negative regulation of respiratory gaseous exchange], in Respiratory System (PMID 31175885)
- Eucalyptol inhibits the reaction [Glucose results in increased positive regulation of actin cytoskeleton reorganization], in Podocytes, Cells, Cultured (PMID 31483951)
- Eucalyptol inhibits the reaction [Glucose results in increased positive regulation of actin filament depolymerization], in Podocytes, Cells, Cultured (PMID 31483951)
